Cytoneme-mediated Wnt signaling in gastric cancer
Making cells inter-connected for signaling communication: a developmental view of cytonemes. Jiayue Ma, et al. Cell Commun Signal. 2025;23(NA). PMC12103778, F5

Cytoneme-mediated Wnt signaling in gastric cancer. Cancer-associated fibroblasts (CAFs) transfer the Wnt5a-Ror2 complexes to Wnt3-producing gastric cancer cells, activating the Wnt/PCP/JNK pathway and stimulating cytoneme formation. Wnt3-producing cells deliver Wnt3 to adjacent Wnt3-receiving gastric cancer cells. The binding of Wnt3 to receptors on these receiving cells activates the Wnt/β-catenin signaling pathway, promoting cell proliferation

Text mining of the figure suggests these Homo sapiens genes: ROR2, WNT5A, LRP5, LRP6, WNT3
